Organism: Homo sapiens
Source: PanglaoDB, cell type

Members (98):
BATF3, BCL2, BRAF, CCL20, CCL3, CCL4, CCL4L1, CCL5, CCR2, CCR7, CD160, CD163L1, CD2, CD247, CD28, CD3D, CD3E, CD3G, CD4, CD52, CD6, CD69, CD7, CD81, CD8A, CD8B, CERK, CLEC2D, CREM, CTSW, CXCR4, CXCR6, CYTL1, DKK3, DUSP2, FAM110A, FMNL1, GDPD3, GEM, GIMAP2, GIMAP5, GZMA, GZMB, GZMH, GZMK, HOPX, ICOS, IFIT3, IFNG, IL18R1
IL2RA, IL2RB, IL32, IL7R, ITK, JUNB, KLRB1, LAG3, LAT, LCK, LEF1, LTB, MAFF, MBD2, MYB, MYO1G, NABP1, NOTCH3, P14429, P14432, P27784, PMCH, PTPN22, PTPRCAP, PXDC1, PYHIN1, Q99MI6, RHOH, RORA, S100A4, S1PR4, SATB1, SEMA6D, SEPTIN1, SH2D1A, SKAP1, SYT3, TCF7, TGIF1, THY1, TNFAIP3, TNFRSF4, TRAC, TRAF1, TRBC1, TRBC2, TRDC, TXK

Category: T cells